MIBiG BGC0002556: cervinomycin B3, cervinomycin C1, cervinomycin C2, cervinomycin C3 and 1 more

Organism: Streptomyces sp. (NCBI taxon 1931)
Biosynthetic class: other ('Alkaloid')
Locus: MK410434.1, positions 1-42471
Annotation: completeness unknown, quality questionable.

Compounds
- cervinomycin B3: SMILES C[C@@]12CC3=C(C(=C4C(=C3)C=CC5=C4C(=C6C(=C5O)OC7=CC(=C(C=C7C6=O)OC)OC)O)O)C(=O)N1CCO2; database ids npatlas:NPA025311
- cervinomycin C1: SMILES COC1=C(O)C=C2C(=O)C3=C(O)C4=C(CCC5=C4C(O)=C4C(=O)N(CCO)C(C)=CC4=C5)C(O)=C3OC2=C1; bioactivity: cytotoxic at 7.6 nanomolar, antibacterial at 0.25 µg/mL; database ids npatlas:NPA029134
- cervinomycin C2: SMILES COC1=C(O)C=C2C(=O)C3=C(OC2=C1)C(=O)C1=C(C3=O)C2=C(C=C3C=C(C)N(CCO)C(=O)C3=C2O)CC1; bioactivity: cytotoxic at 80.2 nanomolar, antibacterial at 0.12 µg/mL; database ids npatlas:NPA029135
- cervinomycin C3: SMILES COC1=C(O)C=C2C(=O)C3=C(O)C4=C(CCC5=C4C(O)=C4C(=O)NC(C)=CC4=C5)C(O)=C3OC2=C1; bioactivity: cytotoxic at 0.9 nanomolar, antibacterial at 0.016 µg/mL; database ids npatlas:NPA029136
- cervinomycin C4: SMILES COC1=C(O)C=C2C(=O)C3=C(OC2=C1)C(=O)C1=C(C3=O)C2=C(C=C3C=C(C)NC(=O)C3=C2O)CC1; bioactivity: cytotoxic at 1.1 nanomolar, antibacterial at 0.12 µg/mL; database ids npatlas:NPA029137

Genes, in cluster order
- cer1 (QED93089.1; 550 aa, - strand): monooxygenase FAD-binding. predicted role: biosynthetic, additional; domains DAO
- cer2 (QED93090.1; 405 aa, - strand): aminotransferase. predicted role: biosynthetic, additional; domain order Aminotran_1_2
- cer3 (QED93091.1; 349 aa, + strand): O-methyltransferase. predicted role: biosynthetic, additional
- cer4 (QED93092.1; 620 aa, - strand): asparagine synthase. predicted role: biosynthetic, additional; domains GATase_7, Asn_synthase
- cer5 (QED93093.1; 504 aa, - strand): monooxygenase FAD-binding. predicted role: biosynthetic, additional; domains Pyr_redox_2
- cer6 (QED93094.1; 217 aa, + strand): hypothetical protein
- cer7 (QED93095.1; 126 aa, + strand): monooxygenase
- cer8 (QED93096.1; 245 aa, + strand): short-chain dehydrogenase/reductase SDR. predicted role: biosynthetic, additional; domain order PKS_KR
- cer9 (QED93097.1; 131 aa, + strand): hypothetical protein
- cer10 (QED93098.1; 369 aa, + strand): O-methyltransferase. predicted role: biosynthetic, additional
- cer11 (QED93099.1; 141 aa, + strand): PPOX class F420-dependent oxidoreductase
- cer12 (QED93100.1; 265 aa, + strand): hypothetical protein
- cer13 (QED93101.1; 140 aa, + strand): SgcJ/EcaC family oxidoreductase
- cer14 (QED93102.1; 150 aa, + strand): DUF1772 domain-containing protein
- cer15 (QED93103.1; 359 aa, - strand): O-methyltransferase. predicted role: biosynthetic, additional
- cer16 (QED93104.1; 164 aa, + strand): hypothetical protein
- cer17 (QED93105.1; 106 aa, - strand): monooxygenase
- cer18 (QED93106.1; 114 aa, - strand): monooxygenase
- cer19 (QED93107.1; 110 aa, - strand): monooxygenase
- cer20 (QED93108.1; 250 aa, - strand): short-chain dehydrogenase/reductase SDR. predicted role: biosynthetic, additional; domain order PKS_KR
- cer21 (QED93109.1; 149 aa, - strand): monooxygenase
- cer22 (QED93110.1; 158 aa, - strand): cyclase/dehydrase. predicted role: biosynthetic, additional; domain order Polyketide_cyc2
- cer23 (QED93111.1; 401 aa, - strand): Beta-ketoacyl synthase CLF. predicted role: biosynthetic; domain order PKS_KS(Iterative-KS)
- cer24 (QED93112.1; 422 aa, - strand): Beta-ketoacyl synthase alpha. predicted role: biosynthetic; domain order PKS_KS(Iterative-KS)
- cer25 (QED93113.1; 112 aa, - strand): Polyketide synthesis cyclase. predicted role: biosynthetic, additional
- cer26 (QED93114.1; 282 aa, + strand): SARP family transcriptional regulator. predicted role: regulatory
- cer27 (QED93115.1; 263 aa, + strand): TetR family transcriptional regulator. predicted role: regulatory
- cer28 (QED93116.1; 149 aa, + strand): Polyketide synthesis cyclase
- cer29 (QED93117.1; 396 aa, - strand): sugar-binding lipoprotein
- cer30 (QED93118.1; 879 aa, - strand): stress response protein
- cer31 (QED93119.1; 479 aa, - strand): aldehyde dehydrogenase. predicted role: biosynthetic, additional; domains Aldedh
- cer32 (QED93120.1; 170 aa, + strand): AsnC family transcriptional regulator. predicted role: regulatory
- cer33 (QED93121.1; 459 aa, + strand): aminotransferase class-III. predicted role: biosynthetic, additional; domain order Aminotran_3
- cer34 (QED93122.1; 279 aa, + strand): ABC transporter ATP-binding protein. predicted role: transport
- cer35 (QED93123.1; 388 aa, + strand): hypothetical protein
- cer36 (QED93124.1; 134 aa, + strand): glyoxalase
- cer37 (QED93125.1; 384 aa, + strand): rossmann fold nucleotide-binding protein
- cer38 (QED93126.1; 346 aa, - strand): ABC transporter ATP-binding protein. predicted role: transport
- cer39 (QED93127.1; 576 aa, - strand): binding-protein-dependent transport system protein. predicted role: transport
- cer40 (QED93128.1; 367 aa, - strand): sugar-binding lipoprotein

References: PMID 32616897, doi:10.1038/s41429-020-0342-1